D-alanine biosynthesis in Burkholderia mallei (strain NCTC 10229)

Class: Amino-acid biosynthesis

Sub-pathway: D-alanine from L-alanine
Step 1 of 1: Alanine racemase, gene alr (BMA10229_A3234), UniProt A2SB51, EC 5.1.1.1
  L-alanine = D-alanine [RHEA:20249]
  Cofactors: pyridoxal 5'-phosphate
  Function: Catalyzes the interconversion of L-alanine and D-alanine. May also act on other amino acids.
  Evidence for the pathway: by sequence model
